Organism: Mycolicibacterium vanbaalenii (strain DSM 7251 / JCM 13017 / BCRC 16820 / KCTC 9966 / NRRL B-24157 / PYR-1) (Mycobacterium vanbaalenii)

Sub-pathway: L-serine from 3-phospho-D-glycerate
Step 2 of 3: Putative phosphoserine aminotransferase, gene serC (Mvan_5033), UniProt A1TF55, EC 2.6.1.52
  O-phospho-L-serine + 2-oxoglutarate = 3-phosphooxypyruvate + L-glutamate [RHEA:14329]
  4-(phosphooxy)-L-threonine + 2-oxoglutarate = (R)-3-hydroxy-2-oxo-4-phosphooxybutanoate + L-glutamate [RHEA:16573]
  Cofactors: pyridoxal 5'-phosphate
  Location: Cytoplasm
  Evidence for the pathway: by sequence model

Pathway: L-serine biosynthesis (amino-acid biosynthesis) in Mycolicibacterium vanbaalenii (strain DSM 7251 / JCM 13017 / BCRC 16820 / KCTC 9966 / NRRL B-24157 / PYR-1) (Mycobacterium vanbaalenii).
